A lipid-related gene of Arabidopsis thaliana (LIPID MAPS Proteome Database).

GO process: cellulose microfibril organization (IMP); multidimensional cell growth (IMP); response to salt stress (IMP)
GO component: anchored component of membrane (TAS); anchored component of plasma membrane (IDA); external side of plasma membrane (ISS); longitudinal side of cell surface (IDA); plant-type cell wall (IDA); plasma membrane (IDA)
Domains: COBRA, plant

Name of this entry: COB, glycosylphosphatidylinositol-anchored protein COBRA (Arabidopsis thaliana).